epsilon,epsilon-carotene-3-diol (cpd24783) in ModelSEED biochemistry

formula C40H56O, charge 0, mass 552.0; SMILES CC1=CCCC(C)(C)[C@H]1/C=C/C(C)=C/C=C/C(C)=C/C=C/C=C(C)/C=C/C=C(C)/C=C/[C@H]1C(C)=C[C@H](O)CC1(C)C; InChIKey OYMLZZKQOAPEGO-DDNVNVBGSA-N

Synonyms: 3-hydroxy-epsilon,epsilon-carotene

MetaCyc CPD-7415

Formed in:
- O2 + epsilon-Carotene + Donor-H2 <=> H2O + Acceptor + epsilon,epsilon-carotene-3-diol (rxn24575, EC 1.14.99.-)
Consumed in:
- O2 + epsilon,epsilon-carotene-3-diol + Donor-H2 <=> H2O + Lactucaxanthin + Acceptor (rxn24573, EC 1.14.99.-)